Pathway figure: Learned network
Paper: Analyzing synergistic and non-synergistic interactions in signalling pathways using Boolean Nested Effect Models. Martin Pirkl, et al. Bioinformatics. 2016 Mar 15;32(6):893-900. PMC5939970, Fig. 6
Automatic matches of the figure's words to Homo sapiens gene names (unchecked): BCR, PIK3R4, PIK3CA, PIK3R5, MAPK1, MAPK13, MAPK12, MAPK3, IKBKB, PIK3CD, MAPK8, PIK3R6, PIK3CB, MAPK11, MAPK14, PIK3CG, MAPK9, MAPK10, NR2C2, PIK3R3

Caption: Learned network. The highest scoring network (black edges). The BCR signal is propagated via PI3K into JNK and P38. IKK2 is alternatively regulated by PI3K or TAK1. PI3K and TAK1 are directly regulated by BCR. TAK1 propagates the signal into the ERK pathway. Additionally P38 is alternatively regulated by JNK or IKK2. Grey dashed edges illustrate the propagation of signals from all molecules into the nucleus to regulate transcription
